Organism: Homo sapiens
Source: miRTarBase
Content: experimentally tested microRNA to target interactions; genes are those of the organism named

Weak evidence from HITS-CLIP, PMID 19536157 (10):
CYP27B1, ERCC6L, PRKAB2, INSIG2, ABI2, APBA1, CHST4, INTS14, TRIM17, DERL2

Weak evidence from HITS-CLIP, PMID 21572407 (1):
APOL4

Weak evidence from HITS-CLIP, PMID 23313552 (2):
MIDN, SPTBN2

Weak evidence from HITS-CLIP, PMID 23824327 (6):
BHLHE40, CASTOR2, CILP2, PHKG1, SLC7A6OS, SYVN1

Weak evidence from HITS-CLIP, PMID 27418678 (1):
SCYL3

Weak evidence from PAR-CLIP, PMID 20371350 (2):
- CERS1 (ceramide synthase 1)
- FOXC1 (forkhead box C1)

Weak evidence from PAR-CLIP, PMID 21572407 (3):
KIF3B RAP1A SERTAD3

Weak evidence from PAR-CLIP, PMID 22012620 (4):
ATXN1L, BTBD1, COL18A1, FGD6

Weak evidence from PAR-CLIP, PMID 22291592 (1):
TUBAL3

Weak evidence from PAR-CLIP, PMID 23446348 (5):
- GATAD2B (GATA zinc finger domain containing 2B)
- GDI1 (GDP dissociation inhibitor 1)
- KCTD15 (potassium channel tetramerization domain containing 15)
- HNRNPUL1 (heterogeneous nuclear ribonucleoprotein U like 1)
- GTF2IRD2 (GTF2I repeat domain containing 2)

Weak evidence from PAR-CLIP, PMID 23592263 (15):
- DVL3 (dishevelled segment polarity protein 3)
- MCFD2 (multiple coagulation factor deficiency 2, ER cargo receptor complex subunit)
- NAT9 (N-acetyltransferase 9)
- NFASC (neurofascin)
- NFIB (nuclear factor I B)
- POU2F1 (POU class 2 homeobox 1)
- PTGES2 (prostaglandin E synthase 2)
- SERBP1 (SERPINE1 mRNA binding protein 1)
- SLC7A5 (solute carrier family 7 member 5)
- TAB2 (TGF-beta activated kinase 1 (MAP3K7) binding protein 2)
- TACC2 (transforming acidic coiled-coil containing protein 2)
- TUBB2A (tubulin beta 2A class IIa)
- UNC119B (unc-119 lipid binding chaperone B)
- VMA22 (vacuolar ATPase assembly factor VMA22)
- ZDHHC6 (zDHHC palmitoyltransferase 6)

Weak evidence from PAR-CLIP, PMID 23708386 (1):
VPS26C

Weak evidence from PAR-CLIP, PMID 24398324 (1):
NCOA2

Weak evidence from PAR-CLIP, PMID 26701625 (11):
GABRQ, GIPC1, EREG, TIMP1, TUBB, UBR4, COPZ1, PISD, RBM20, SHOX2, SCN4B

Weak evidence from PAR-CLIP, PMID 27292025 (3):
- BMP8A (bone morphogenetic protein 8a)
- DUSP2 (dual specificity phosphatase 2)
- PPIA (peptidylprolyl isomerase A)

microRNA: hsa-miR-4471
